(GalNAc)1(GlcNAc)1(Ser/Thr)1 (cpd21524) in ModelSEED biochemistry

KEGG G00028

Formed in:
- UDP-N-acetylglucosamine + Tn antigen <=> UDP + (GalNAc)1(GlcNAc)1(Ser/Thr)1 (rxn39522)
Consumed in:
- UDP-N-acetylglucosamine + (GalNAc)1(GlcNAc)1(Ser/Thr)1 <=> UDP + (GalNAc)1(GlcNAc)2(Ser/Thr)1 (rxn39528)